CPD-17921 (cpd36258) in ModelSEED biochemistry

formula C53H80N7O14PRS, charge -2; SMILES *[NH2+][C@@H](COP(=O)([O-])OCC(C)(C)[C@@H](O)C(=O)NCCC(=O)NCCSC(=O)[C@@H](NC(=O)[C@@H]1CCCN1C(=O)[C@H](Cc1ccccc1)N(C)C(=O)[C@H](Cc1ccccc1)NC(=O)[C@H](C(C)C)N(C)C(=O)C(O)[C@@H](C)CC)[C@H](C)CC)C(*)=O

Synonyms: an R-2-hydroxy-3-methylpentanoate-methylvaline-phenylalanine-methylphenylalanine-proline-allo-isoleucyl-ACP; an R-2-hydroxy-3-methylpentanoate-methylvaline-phenylalanine-methylphenylalanine-proline-allo-isoleucyl-[acp]; an R-Hmp-MeVal-Phe-MePhe-Pro-alle-ACP; an R-Hmp-MeVal-Phe-MePhe-Pro-alle-[acp]

MetaCyc CPD-17921

Formed in:
- ATP + (+)-threo-2-amino-3-methylpentanoate + CPD-17920 <=> PPi + AMP + H+ + CPD-17921 (rxn44412)
Consumed in:
- ATP + S-Adenosyl-L-methionine + L-Valine + CPD-17921 <=> PPi + AMP + S-Adenosyl-homocysteine + 2 H+ + CPD-17922 (rxn44912)